Organism: Pseudomonas aeruginosa PAO1
Location: Cytoplasmic
General function: transport
Specific function: transporter activity

Protein: hypothetical protein (PA1604)